IRX3: pathway-derived functional interactions
Reactome functional interaction network. Organism: Homo sapiens.

- IRX3 is acted on by [expression control] CTBP2, SUZ12.